Organism: Homo sapiens

Regulation collected from pathway and interaction resources:
1. AURKA (Aurora kinase A) inhibits [this gene product] [HPRD, PhosphoSite, REACH, RLIMS-P, SIGNOR, Sparser, iPTMnet, phosphoELM; PMID 12832043, 18790738, 27662363, 28717217]
2. CSNK2A1 (Casein kinase II subunit alpha) inhibits [this gene product] [HPRD, PhosphoNetworks, PhosphoPoint, PhosphoSite, SIGNOR, iPTMnet, phosphoELM; PMID 11378439, 11713579, 12832043]
3. CSNK2A2 (Casein kinase II subunit alpha') acts on [this gene product] [HPRD, PhosphoPoint, PhosphoSite, phosphoELM; PMID 11378439, 11713579, 12832043]
4. AKT1 (RAC-alpha serine/threonine-protein kinase) acts on [this gene product] [PhosphoSite; PMID 28443643]
5. IKBKE (Inhibitor of nuclear factor kappa-B kinase subunit epsilon) inhibits [this gene product] [PhosphoSite, SIGNOR, Sparser; PMID 30472208]
6. Signalling regulators without a cited paper, each inhibits [this gene product]: CFLAR, FCMR, PTPN13, RIPK2 [Wang]
7. Signalling regulators without a cited paper, each activates [this gene product]: RIPK1 [Wang]
8. AR (Androgen receptor) regulates transcription of [this gene product] [HTRIdb; PMID 20610535]
9. FOXP3 (Forkhead box protein P3) regulates transcription of [this gene product] [HTRIdb; PMID 20554955]
10. NFKB1 (Nuclear factor NF-kappa-B p105 subunit) induces transcription of [this gene product] [TRRUST, DoRothEA confidence D; PMID 17046979]
11. RELA (Transcription factor p65) induces transcription of [this gene product] [TRRUST, DoRothEA confidence D; PMID 17046979]
12. TP53 (Cellular tumor antigen p53) regulates transcription of [this gene product] [PAZAR, ReMap, DoRothEA confidence B; PMID 21394211]
13. hsa-miR-146;hsa-miR-146a targets the mRNA of [this gene product] [ncRDeathDB; PMID 20459811]
14. hsa-miR-146a-3p targets the mRNA of [this gene product] [ncRDeathDB; PMID 20459811]
15. hsa-miR-189;hsa-miR-24-1* targets the mRNA of [this gene product] [miRDeathDB; PMID 20195546]
16. hsa-miR-24-2* targets the mRNA of [this gene product] [miRDeathDB; PMID 20195546]
17. hsa-miR-24-3p targets the mRNA of [this gene product] [miRDeathDB, miRTarBase; PMID 20195546]
18. RP11-296A18.3 acts on [this gene product] [ncRDeathDB; PMID 25280944]
19. Phosphorylation at Ser289 by CSNK2A1 [HPRD, KEA, PhosphoNetworks, PhosphoSite, SIGNOR, phosphoELM; PMID 11378439, 11713579, 12832043]; CSNK2A2 [HPRD, KEA, PhosphoSite, phosphoELM; PMID 11378439, 11713579, 12832043]; AURKA [HPRD, PhosphoSite, REACH, SIGNOR, Sparser, phosphoELM; PMID 18790738, 28717217]
20. Phosphorylation at Ser291 by CSNK2A1 [HPRD, KEA, PhosphoNetworks, PhosphoSite, SIGNOR, phosphoELM; PMID 11378439, 11713579, 12832043]; CSNK2A2 [HPRD, KEA, PhosphoSite, phosphoELM; PMID 11378439, 11713579, 12832043]; AURKA [HPRD, PhosphoSite, REACH, RLIMS-P, SIGNOR, Sparser, phosphoELM; PMID 18790738, 28717217]
21. Phosphorylation at Ser556 by IKBKE [PhosphoSite, SIGNOR, Sparser; PMID 30472208]
22. Phosphorylation at Ser582 by AKT1 [PhosphoSite]
23. Binding partners, no direction known: ASCC2 [HPRD, SPIKE; PMID 16169070]; CASP8 [HPRD, Wang; PMID 12702723]; CSNK2A1+CSNK2B [SPIKE; PMID 12396231]; CSNK2B [HPRD, SPIKE; PMID 10094392, 11378439, 11713579, 16713569]; FADD [HPRD, Wang; PMID 12702723]; [this gene product] [HINT, HPRD; PMID 21414298, 21645854, 12087183]; FAS [BioGRID, Cui2007, HINT, HPRD, Lit-BM-17, Macrophage, Wang; PMID 12372427, 8524870, 10462485, 9740801, 12702723]; NLRP3 [InnateDB, Lit-BM-17; PMID 17046979]; RAP1A [HPRD, InnateDB; PMID 15207703]; RELA [BioGRID, CancerCellMap, HPRD, NetPath, SPIKE, Wang; PMID 14600157, 10848577]; SKIL [HPRD, SPIKE; PMID 15231748]; SNIP1 [HPRD, SPIKE; PMID 15231748]; VAPB [ELM, LMPID; PMID 24885147]; VCP [BioGRID, DIP, HINT, IntAct, Lit-BM-17; PMID 20057067, 22102026, 26842564, 21645854, 15743842, 18775313, 21739474, 23293021, 33961781, 21914798, 22350894, 23383273, 24885147, 26389662]

Intercellular roles and location: intracellular
NetPath pathways: Tumor necrosis factor (TNF) alpha

Target: FAF1
Identifier: Q9UNN5
Protein name: FAS-associated factor 1